Olfr76 (MGI:MGI:2153205)
GO-CAM causal activity model. Organism: Mus musculus.

Annotated activities:
- Or5a1 acts causally upstream of or within sensory perception of smell [PMID 9733924]
- Or5a1 acts causally upstream of or within G protein-coupled receptor signaling pathway [PMID 14611657]
- Or5a1 has olfactory receptor activity [PMID 14611657]
Other statements:
- Or5a1 (located in membrane) [PMID 14611657]